3-oxocholest-4-en-26-ol (cpd24075) in ModelSEED biochemistry

formula C27H44O2, charge 0, mass 400.0; SMILES C[C@H](CO)CCC[C@@H](C)[C@H]1CC[C@H]2[C@@H]3CC=C4CC(=O)CC[C@]4(C)[C@H]3CC[C@]12C; InChIKey INJATQJTRGLRBH-NYJSJAOLSA-N

Synonyms: (25S)-26-hydroxycholest-4-en-3-one; (25S)-3-oxocholest-4-en-26-ol

MetaCyc CPD-13887; ChEBI 83860

Formed in:
- NADH + O2 + H+ + Cholestenone => H2O + NAD + 3-oxocholest-4-en-26-ol (rxn23197, EC 1.14.13.141)
- O2 + 2 H+ + Cholestenone + 2 Reduced-ferredoxins <=> H2O + 3-oxocholest-4-en-26-ol + 2 Oxidized-ferredoxins (rxn47522)
- O2 + 2 H+ + Cholestenone + 2 reduced [2Fe-2S]-[ferredoxin] <=> H2O + 3-oxocholest-4-en-26-ol + 2 oxidized [2Fe-2S]-[ferredoxin] (rxn50038)
Consumed in:
- NAD + 3-oxocholest-4-en-26-ol <=> NADH + H+ + 3-oxocholest-4-en-26-al (rxn23199, EC 1.1.1.-)
- O2 + 2 H+ + 3-oxocholest-4-en-26-ol + 2 Reduced-ferredoxins <=> 2 H2O + 3-oxocholest-4-en-26-al + 2 Oxidized-ferredoxins (rxn43896)
- O2 + 2 H+ + 3-oxocholest-4-en-26-ol + 2 reduced [2Fe-2S]-[ferredoxin] <=> 2 H2O + 3-oxocholest-4-en-26-al + 2 oxidized [2Fe-2S]-[ferredoxin] (rxn53174)